Ear7 (MGI:MGI:1858205)
Organism: Mus musculus
Type: Gene Ontology causal activity model

Annotated activities:
- Ear7 has RNA nuclease activity [direct assay: PMID 8901588]
- Ear7 acts causally upstream of or within RNA metabolic process [direct assay: PMID 8901588]
Other statements:
- Ear7 (located in secretory granule) [author statement supported by traceable reference: PMID 8901588]